Canonical and noncanonical signaling options initiated via wnt3a and the concluded outcome
Wnt3a and wnt5a as Potential Chondrogenic Stimulators for Nucleus Pulposus Cell Induction: A Comprehensive Review. Tibo Nico Emmie Volleman, et al. Neurospine. 2020 Mar;17(1):19-35. PMC7136098, F1

Canonical and noncanonical signaling options initiated via wnt3a and the concluded outcome. Wnt3a can bind to Frizzled and low-density lipoprotein receptor-related protein (LRP) 5/6 which leads to the recruitment of Dishevelled (Dsh) and Axin. The formation of the complex of Axin, adenomatous Polyposis Coli (APC), and glycogen synthase kinase-3β (GSK3) is prevented and thus β-catenin is not degraded by this complex (with the help of casein kinase 1α [CK1]) which is canonical signaling. With noncanonical signaling, wnt3a binds to Frizzled without LRP 5/6. Activated Frizzled can lead to the activation of calcium/calmodulin-dependent kinase II (CamKII) and protein kinase C (PKC). Dsh is also able to activate Rac which in turn induces c-Jun N-terminal kinase (JNK). Moreover, Dsh can interact with DAAM1 to activate Rho which in turn activates ROCK. The last noncanonical pathway is through activation of adenylate cyclase (AC), which triggers cyclic adenosine monophosphate (cAMP)/protein kinase A (PKA) inhibiting the transcription factor NFATc1. This figure is a hypothetical estimation based on the literature discussed in this paper. Chon, chondrocytes; NPC, nucleus progenitor cell; MSC, mesenchymal stromal cell; PG, proteoglycan.

Automatic matches of the figure's words to Homo sapiens gene names (unchecked): WNT3A, LRP6, LRP5, DAAM1, APC, RHO, CTNNB1, NFATC1, MSC
